istradefylline
Type: synthetic organic, approved drug

Targets:
- A1 receptor [Adora1] (antagonist, selective; pKi 6.6; rat; PMID 21303899)
- A1 receptor [ADORA1] (antagonist, selective; pKi 6.1; human; PMID 21303899)
- A2A receptor [ADORA2A] (antagonist, selective; pKi 7.0-7.9; human; PMID 17300165, 21303899)
- A2A receptor [Adora2a] (antagonist, selective; pKi 8.3-8.7; rat; PMID 18723354)
- A2B receptor [ADORA2B] (antagonist, selective; pKi 5.0; human; PMID 21303899)
- A3 receptor [ADORA3] (antagonist, selective; pKi 5.3; human; PMID 21303899)